Causal activity model. Organism: Danio rerio.

Other statements:
- slc25a26 (located in mitochondrion) [direct assay: PMID 32335303]

Gene products: slc25a26

Model: enabled by slc25a26 Drer